Automatic matches of the figure's words to Homo sapiens gene names (unchecked): ROM1, SIM2, CDC42, ORM1, ORM2, FAR1, MID2

Caption: Major players implicated in the phenotypes associated with the deletion of GUP1 in S. cerevisiae and C. albicans (grey boxes). Plain arrows indicate established interactions; dashed arrows indicate possible interactions. Pentagons refer to nodal proteins exerting multiple signalling, affecting positively or negatively many other proteins. (A) The Sho1 downward cascade belongs to the HOG (High Osmolarity Glycerol) pathway, and the Rom/Rho cascade constitutes the Cell Wall Integrity—CWI/PKC pathway. Crosstalk between HOG, PKC, the complex lipids and TORC1/2 signalling pathways relevant for GUP1 associated phenotypes is shown; (B) Centrality of Cdc42 phosphorylation (pink boxes) in the control of pathways ultimately promoting differentiation, polarity, growth and reproduction. The central role of one protein shared by many pathways is designated in the text as star-type pathway.
Paper: Yeast Gup1(2) Proteins Are Homologues of the Hedgehog Morphogens Acyltransferases HHAT(L): Facts and Implications. Cândida Lucas, et al. J Dev Biol. 2016 Dec;4(4):33. PMC5831804, F1
Pathway figure: Major players implicated in the phenotypes associated with the deletion of GUP1 in S
